Text mining of the figure suggests these Homo sapiens genes: TTN, APLNR, EDNRA, DDIT4, DCC, INHBA, AOX1, ATF3, ICOS, SELE, VCAN, C4BPA, CCS, MS4
Text mining of the figure suggests these Mus musculus genes: Ttn, Aplnr, Ednra, Ddit4, Dcc, Lar, Inhba, Aox1, Poo, Atf3, Icos, Sele, Vcan, Ccs, Ms4

Caption: The significant KEGG pathways enrichment of DEGs. Green represents down‐regulated DEGs, blue represents up‐regulated DEGs and red represents the signaling pathway.
Paper: Identification of differentially expressed genes and signaling pathways in chronic obstructive pulmonary disease via bioinformatic analysis. Xinwei Huang, et al. FEBS Open Bio. 2019 Nov;9(11):1880-1899. PMC6823288, F6
Pathway figure: Significant KEGG pathways enrichment of DEGs
